# GcvR regulon

Organism: Pseudomonas entomophila L48
Source: RegPrecise 3
Regulator type: Transcription factor
Regulation mode: activator
Size: 4 genes in 1 operons
Method: comparative genomics reconstruction; positions are relative to the first gene's start codon

Regulated operons:
Operon gcvH-gcvP-sdaA-gcvT
  Sites: CCGTATCGAATTCAATCCAC at -265 (score 5.4); CCGTAATCAAATCATTCCAC at -246 (score 4.6); GTGTATCGATTTCGTTCCAT at -165 (score 5.7)
  gcvH (PSEEN4435): Glycine cleavage system H protein
  gcvP (PSEEN4436): Glycine dehydrogenase [decarboxylating] (glycine cleavage system P protein) (EC 1.4.4.2)
  sdaA (PSEEN4437): L-serine dehydratase (EC 4.3.1.17)
  gcvT (PSEEN4438): Aminomethyltransferase (glycine cleavage system T protein) (EC 2.1.2.10)

Biological process: Glycine metabolism
Effector: Glycine
Regulator family: TyrR
Regulator locus tag: PSEEN4432
Regulog: GcvR - Pseudomonadales
